Organism: Homo sapiens

Ligands in cell-cell communication lists:
CTLA4 (Cytotoxic T-lymphocyte protein 4): listed by Cellinker (via LIANA)

Receptor: WBP1
Protein name: WW domain-binding protein 1